Schematic diagram summarizing the therapeutic effects of the flavonoid ingredients isolated from Abelmoschus manihot (L.) Medik flowers in multiple myeloma
Bioactive Compounds from Abelmoschus manihot L. Alleviate the Progression of Multiple Myeloma in Mouse Model and Improve Bone Marrow Microenvironment. Jianhao Hou, et al. Onco Targets Ther. 2020;13:959-973. PMC6999766, Figure 8

Schematic diagram summarizing the therapeutic effects of the flavonoid ingredients isolated from Abelmoschus manihot (L.) Medik flowers in multiple myeloma. HKC exerts protective effects on the survival of MM mice and may promote osteoblastogenesis and suppress osteoclastogenesis in murine cell lines, thus improving the bone marrow microenvironment. One flavonoid compound was determined to directly inhibit MM cell proliferation by modulating TGF-β1 signaling, inducing IL-6, TNF-α expression and downregulating the β-catenin pathway.

Candidate Homo sapiens genes, from OCR of the figure and alias matching: HK2, HK3, TGFB1, TGFB2, TGFB3, ENPP3, VEGFD, VEGFB, PGF, VEGFA, VEGFC, RPS18, CASP14, WNT1, WNT5A, WNT6, WNT7A, WNT8A, WNT8B, WNT10B, WNT2B, WNT16, WNT2, WNT3, WNT7B, WNT11, WNT9A, WNT9B, WNT4, WNT10A, WNT5B, WNT3A
